Regulator: GCG
Type: protein
Organism: Homo sapiens
Identifier: P01275
Protein name: Pro-glucagon

Targets:
GCG up-regulates LATS1 (indirect). PMID 23075495
GCG up-regulates LATS1/2 (protein family) (indirect). PMID 23075495
GCG up-regulates LATS2 (indirect). PMID 23075495
GCG up-regulates GCGR by binding. PMID 22863277, PMID 12529935
GCG up-regulates GLP1R by binding. PMID 7937318